# poliovirus receptor-related protein 1
KEGG ortholog K06081
Symbol: NECTIN1, PVRL1, CD111

Pathways:
* Virion - Herpesvirus (map03266)
* Cell adhesion molecules (map04514)
* IgSF CAM signaling (map04517)
* Adherens junction (map04520)
* Herpes simplex virus 1 infection (map05168)

Diseases:
* Cleft lip and/or cleft palate (H00516)
* Ectodermal dysplasia (H02456)

Functional classification:
* KEGG Orthology (KO) > Brite Hierarchies > Protein families: signaling and cellular processes > Cell adhesion molecules
* KEGG Orthology (KO) > Brite Hierarchies > Protein families: signaling and cellular processes > CD molecules
* Cell adhesion molecules > Immunoglobulin superfamily > Nectin family
* CD molecules > Proteins

Genes in model organisms:
* Homo sapiens (human): NECTIN1
* Mus musculus (house mouse): Nectin1
* Rattus norvegicus (rat): Nectin1
* Danio rerio (zebrafish): nectin1a, nectin1b

References:
* Lopez M et al. Complementary DNA characterization and chromosomal localization of a human gene related to the poliovirus receptor-encoding gene. Gene 155:261-5 (1995) PMID:7721102
* Irie K et al. Roles and modes of action of nectins in cell-cell adhesion. Semin Cell Dev Biol 15:643-56 (2004) doi:10.1016/j.semcdb.2004.09.002
* Takai Y et al. Nectins and nectin-like molecules: roles in cell adhesion, migration, and polarization. Cancer Sci 94:655-67 (2003) doi:10.1111/j.1349-7006.2003.tb01499.x
